Cooperation of Par-4 deficiency and PTEN haploinsufficiency in prostate cancer progression
The Par-4/PTEN connection in tumor suppression. Maria T. Diaz-Meco, et al. Cell Cycle. ;8(16):2518-2522. PMC3974426, F1

Cooperation of Par-4 deficiency and PTEN haploinsufficiency in prostate cancer progression. Par-4 loss cooperates with PTEN heterozygosity to promote invasive prostate carcinoma. The simultaneous inactivation of Par-4 and PTEN enhances Akt and leads to a synergistic stimulation of the NFκB pathway. This sets in motion complementary signals regulating cell growth, cell survival, inflammation and angiogenesis that collaborate in prostate cancer progression. It is not known whether Akt is able to directly impinge on the NFκB pathway in this system.
